S-Methyl-L-methionine (cpd02027) in ModelSEED biochemistry

formula C6H14NO2S, charge 1, mass 164.0; SMILES C[S+](C)CC[C@H]([NH3+])C(=O)[O-]; InChIKey YDBYJHTYSHBBAU-YFKPBYRVSA-O

Synonyms: (2S)-2-azaniumyl-4-(dimethylsulfaniumyl)butanoate; S-methylmethionine

KEGG C03172; MetaCyc CPD-397; ChEBI 58252; BiGG mmet

Formed in:
- S-Adenosyl-L-methionine + L-Methionine <=> S-Adenosyl-homocysteine + S-Methyl-L-methionine (rxn00451, EC 2.1.1.12)
- H+ [outside] + S-Methyl-L-methionine [outside] <=> H+ [inside] + S-Methyl-L-methionine [inside] (rxn08944)
- S-Methyl-L-methionine [inside] <=> S-Methyl-L-methionine [outside] (rxn08945)
- H2O + NADP + N-(R-1-carboxyethyl)-S-methyl-S-methionine <=> NADPH + Pyruvate + H+ + S-Methyl-L-methionine (rxn45067)
Consumed in:
- Homocysteine + S-Methyl-L-methionine <=> 2 L-Methionine + H+ (rxn08703, EC 2.1.1.10)
- H+ + S-Methyl-L-methionine => CO2 + DMSP-amine (rxn25817)
- H+ + S-Methyl-L-methionine + 2-Oxo-carboxylates <=> CO2 + Amino-Acids-20 + 3-dimethylsulfoniopropionaldehyde (rxn25821)
- S-Methyl-L-methionine + Selenocysteine <=> L-Methionine + H+ + Se-Methylselenocysteine (rxn40228, EC 1.1.1.124, 1.1.1.138)
- H2O + S-Methyl-L-methionine => H+ + L-Homoserine + Methyl sulfide (rxn48461)